CDP-diacylglycerol biosynthesis in Klebsiella pneumoniae subsp. pneumoniae (strain ATCC 700721 / MGH 78578)

Class: Phospholipid metabolism

Sub-pathway: CDP-diacylglycerol from sn-glycerol 3-phosphate
Step 1 of 3: Glycerol-3-phosphate acyltransferase, gene plsB (KPN78578_43600), UniProt A6TGV0, EC 2.3.1.15
  sn-glycerol 3-phosphate + an acyl-CoA = a 1-acyl-sn-glycero-3-phosphate + CoA [RHEA:15325]
  Location: Cell inner membrane; Peripheral membrane protein; Cytoplasmic side
  Evidence for the pathway: by sequence model
